Reaction: (S)-3-methyl-2-oxopentanoate:[dihydrolipoyllysine-residue (2-methylpropanoyl)transferase] lipoyllysine 2-oxidoreductase (decarboxylating, acceptor-2-methylpropanoylating)
KEGG reaction R04225

## Equation
(S)-3-Methyl-2-oxopentanoic acid + Enzyme N6-(lipoyl)lysine <=> [Dihydrolipoyllysine-residue (2-methylpropanoyl)transferase] S-(2-methylbutanoyl)dihydrolipoyllysine + CO2

## Compounds
- CO2 (C00011, CO2)
- (S)-3-Methyl-2-oxopentanoic acid (C00671, C6H10O3)
- Enzyme N6-(lipoyl)lysine (C15972, C8H14NOS2R)
- [Dihydrolipoyllysine-residue (2-methylpropanoyl)transferase] S-(2-methylbutanoyl)dihydrolipoyllysine (C15979, C13H24NO2S2R)

## Substrate-product pairs
- Enzyme N6-(lipoyl)lysine / [Dihydrolipoyllysine-residue (2-methylpropanoyl)transferase] S-(2-methylbutanoyl)dihydrolipoyllysine (RC00627)
- (S)-3-Methyl-2-oxopentanoic acid / [Dihydrolipoyllysine-residue (2-methylpropanoyl)transferase] S-(2-methylbutanoyl)dihydrolipoyllysine (RC02856)

## Pathways
- Metabolic pathways (map01100)
- Biosynthesis of secondary metabolites (map01110)

## Enzymes
- 3-methyl-2-oxobutanoate dehydrogenase (2-methylpropanoyl-transferring) (EC 1.2.4.4)

## Orthologs
- 2-oxoisovalerate dehydrogenase E1 component subunit alpha (BCKDHA, bkdA1, K00166): human BCKDHA; Arabidopsis AT1G21400, AT5G09300, AT5G34780
- 2-oxoisovalerate dehydrogenase E1 component subunit beta (BCKDHB, bkdA2, K00167): human BCKDHB; Arabidopsis BCDH_BETA1, DIN4
- 2-oxoisovalerate dehydrogenase E1 component (bkdA, K11381)

## Comment
- 3-methyl-2-oxobutanoate dehydrogenase complexes:3-methyl-2-oxobutanoate dehydrogenase
- a part of multi-step reaction (see R04225+R03174+R07618, possibly identical to R03171)
- subsequently R03174
- TPP-dependent enzyme (see R07603+R07604)
